Pathway figure: Paracrine-mediated signaling between granulosa cells and oocytes
Paper: Essential Role of Granulosa Cell Glucose and Lipid Metabolism on Oocytes and the Potential Metabolic Imbalance in Polycystic Ovary Syndrome. Chen-Hua Zhang, et al. Int J Mol Sci. 2023 Nov;24(22). PMC10671516, F1
Text mining of the figure suggests these Homo sapiens genes: BMP15, SMAD5, SMAD1, GDF9, SMAD2, SMAD3, PTX3, HAS2, STAR, BAX, CASP9, TP53

Caption: Paracrine-mediated signaling between granulosa cells and oocytes. Oocytes mainly secrete the paracrine factors BMP15 and GDF9. BMP binds to a dimer composed of the TGFβ receptor ALK6/BMPRII and activates SMAD1,5,8. GDF9 binds to a dimer composed of ALK5/BMPR8 and activates SMAD2,3. SMAD controls a variety of biological processes by regulating gene transcription. These include the upregulation of PTX3 and HAS2 expression to promote hyaluronan synthesis and COC expansion; inhibition of CX43 to reduce TZP; inhibition of StAR to reduce progesterone production; regulation of apoptosis-related genes such as BAX, CASP9, TP53, and BCL2 to achieve apoptosis inhibition; and regulation of granulosa cell KITL1 protein levels. KITL is a granulosa cell paracrine factor that activates KIT in response to FSH stimulation and activates the P13K-AKT-FKHRL1 pathway to regulate oocyte survival, activation, and apoptosis. BMP15 promotes the expression of KITL1/2 and is inhibited by high concentrations of KITL. GDF9 inhibits KITL expression. BMP15—bone morphogenetic protein 15; GDF9—growth differentiation factor 9; SMAD—Sma- and Mad-related proteins; PTX3—pentraxin 3; HAS2—hyaluronan synthase 2; CX43—connexin 43; StAR—steroidogenic acute regulatory protein; KITL—stem cell factor (also known as Kit ligand); FSH—follicle-stimulating hormone; FKHRL1—Forkhead box protein O1 (FOXO1)
